Air Pollutants (part 56 of 72)
Homo sapiens, Comparative Toxicogenomics Database, MeSH D000393

- [Air Pollutants results in increased abundance of Particulate Matter] which results in increased expression of SLCO4A1 mRNA (PMID 38156290)
- [Smoke results in increased abundance of Air Pollutants] which results in increased expression of SLF1 mRNA (PMID 38245732)
- [Air Pollutants results in increased abundance of Ozone] which affects the expression of SLF2 mRNA (PMID 35430440)
- [Air Pollutants results in increased abundance of Particulate Matter] which results in decreased expression of SLFN12 mRNA (PMID 37586242, 38156290)
- [Air Pollutants results in increased abundance of Particulate Matter analog] which results in increased expression of SLFN5 mRNA (PMID 38156290)
- [Air Pollutants results in increased abundance of Particulate Matter] which results in increased expression of SLFN5 mRNA (PMID 38156290)
- [Air Pollutants results in increased abundance of Ozone] which affects the expression of SLIRP mRNA (PMID 35430440)
- [Air Pollutants results in increased abundance of Particulate Matter] which results in decreased expression of SLIT2 mRNA (PMID 37586242)
- [Air Pollutants results in increased abundance of Particulate Matter] which results in decreased expression of SLITRK5 mRNA (PMID 38156290, 38200189)
- [Air Pollutants results in increased abundance of Particulate Matter] which results in decreased expression of SLITRK6 mRNA (PMID 38156290)
- [Air Pollutants results in increased abundance of Particulate Matter] which results in decreased expression of SLK mRNA (PMID 37586242)
- [Air Pollutants results in increased abundance of Particulate Matter analog] which results in decreased expression of SLPI mRNA (PMID 38156290)
- [Air Pollutants results in increased abundance of Particulate Matter] which results in decreased expression of SLPI mRNA (PMID 38156290)
- [Smoke results in increased abundance of Air Pollutants] which results in decreased expression of SLPI mRNA (PMID 38245732)
- [Air Pollutants results in increased abundance of [Acrolein co-treated with methacrylaldehyde co-treated with alpha-pinene co-treated with Ozone]] which results in increased oxidation of SLTM mRNA (PMID 32699268)
- [Air Pollutants results in increased abundance of Particulate Matter] which results in decreased expression of SLTM mRNA (PMID 37586242)
- [Air Pollutants results in increased abundance of Particulate Matter] which results in decreased expression of SLU7 mRNA (PMID 37586242)
- [Air Pollutants results in increased abundance of Particulate Matter] which results in increased expression of SLURP1 mRNA (PMID 37586242)
- [Smoke results in increased abundance of Air Pollutants] which results in decreased expression of SLURP2 mRNA (PMID 38245732)
- [Air Pollutants results in increased abundance of [Acrolein co-treated with methacrylaldehyde co-treated with alpha-pinene co-treated with Ozone]] which results in increased expression of SLX1A-SULT1A3 mRNA (PMID 32699268)
- [Smoke results in increased abundance of Air Pollutants] which results in increased expression of SLX1A-SULT1A3 mRNA (PMID 38245732)
- [Smoke results in increased abundance of Air Pollutants] which results in increased expression of SLX1B mRNA (PMID 38245732)
- [Air Pollutants results in increased abundance of Particulate Matter] which results in decreased expression of SMAD1 mRNA (PMID 37586242)
- [Air Pollutants results in increased abundance of Ozone] which affects the expression of SMAD2 mRNA (PMID 35430440)
- [Air Pollutants results in increased abundance of Particulate Matter] which results in decreased expression of SMAD3 mRNA (PMID 38156290)
- [Air Pollutants results in increased abundance of Particulate Matter] which results in decreased expression of SMAD5 mRNA (PMID 37586242)
- [Air Pollutants results in increased abundance of Particulate Matter] which results in decreased expression of SMAD6 mRNA (PMID 38156290)
- [Air Pollutants results in increased abundance of Particulate Matter analog] which results in increased expression of SMAD7 mRNA (PMID 38156290)
- [Air Pollutants results in increased abundance of Particulate Matter] which results in decreased expression of SMAD7 mRNA (PMID 37586242)
- [Air Pollutants results in increased abundance of Particulate Matter] which results in increased expression of SMAD7 mRNA (PMID 38156290)
- [Air Pollutants results in increased abundance of Particulate Matter] which results in decreased expression of SMAGP mRNA (PMID 37586242)
- [Air Pollutants results in increased abundance of Particulate Matter] which results in increased expression of SMAGP mRNA (PMID 38156290)
- [Air Pollutants results in increased abundance of Particulate Matter] which results in decreased expression of SMAP1 mRNA (PMID 37586242)
- [Air Pollutants results in increased abundance of Ozone] which affects the expression of SMAP2 mRNA (PMID 35430440)
- [Air Pollutants results in increased abundance of Particulate Matter] which results in decreased expression of SMARCA1 mRNA (PMID 37586242)
- [Air Pollutants results in increased abundance of [Acrolein co-treated with methacrylaldehyde co-treated with alpha-pinene co-treated with Ozone]] which results in increased expression of and results in increased oxidation of SMARCA2 mRNA (PMID 32699268)
- [Air Pollutants results in increased abundance of [Acrolein co-treated with methacrylaldehyde co-treated with alpha-pinene co-treated with Ozone]] which results in increased oxidation of SMARCA4 mRNA (PMID 32699268)
- [Smoke results in increased abundance of Air Pollutants] which results in increased expression of SMARCA4 mRNA (PMID 38245732)
- [Air Pollutants results in increased abundance of [Acrolein co-treated with methacrylaldehyde co-treated with alpha-pinene co-treated with Ozone]] which results in increased oxidation of SMARCD3 mRNA (PMID 32699268)
- [Air Pollutants results in increased abundance of Particulate Matter] which results in decreased expression of SMARCD3 mRNA (PMID 38156290)
- [Air Pollutants results in increased abundance of [Acrolein co-treated with methacrylaldehyde co-treated with alpha-pinene co-treated with Ozone]] which results in increased expression of SMARCE1 mRNA (PMID 32699268)
- [Air Pollutants results in increased abundance of Ozone] which affects the expression of SMARCE1 mRNA (PMID 35430440)
- [Air Pollutants results in increased abundance of Particulate Matter] which results in decreased expression of SMC2 mRNA (PMID 37586242)
- [Air Pollutants results in increased abundance of Particulate Matter] which results in decreased expression of SMC4 mRNA (PMID 37586242)
- [[Coal results in increased abundance of Smoke] which results in increased abundance of Air Pollutants] which results in decreased expression of SMC4 mRNA (PMID 26468118)
- [Air Pollutants results in increased abundance of [Acrolein co-treated with methacrylaldehyde co-treated with alpha-pinene co-treated with Ozone]] which results in increased oxidation of SMCHD1 mRNA (PMID 32699268)
- [Air Pollutants results in increased abundance of Particulate Matter] which results in decreased expression of SMCO4 mRNA (PMID 37586242)
- [Air Pollutants results in increased abundance of Particulate Matter analog] which results in decreased expression of SMCR5 mRNA (PMID 38156290)
- [Air Pollutants results in increased abundance of Particulate Matter] which results in increased expression of SMCR5 mRNA (PMID 37586242)
- [Air Pollutants results in increased abundance of Ozone] which affects the expression of SMDT1 mRNA (PMID 35430440)
- [Air Pollutants results in increased abundance of Particulate Matter] which results in decreased methylation of SMG6 gene (PMID 28843141)
- [Air Pollutants results in increased abundance of Ozone] which affects the expression of SMG8 mRNA (PMID 35430440)
- [Smoke results in increased abundance of Air Pollutants] which results in increased expression of SMG8 mRNA (PMID 38245732)
- [Smoke results in increased abundance of Air Pollutants] which results in decreased expression of SMG9 mRNA (PMID 38245732)
- [Air Pollutants results in increased abundance of Particulate Matter] which results in increased expression of SMIM1 mRNA (PMID 38200189)
- [Smoke results in increased abundance of Air Pollutants] which results in decreased expression of SMIM1 mRNA (PMID 38245732)
- [Smoke results in increased abundance of Air Pollutants] which results in decreased expression of SMIM10L3 mRNA (PMID 38245732)
- [Air Pollutants results in increased abundance of Particulate Matter] which results in increased expression of SMIM12 mRNA (PMID 34015297)
- [Air Pollutants results in increased abundance of Particulate Matter] which results in decreased expression of SMIM15 mRNA (PMID 37586242)
- [Air Pollutants results in increased abundance of Particulate Matter] which results in decreased expression of SMIM19 mRNA (PMID 37586242)
- [Air Pollutants results in increased abundance of Particulate Matter] which results in decreased expression of SMIM20 mRNA (PMID 37586242)
- [Smoke results in increased abundance of Air Pollutants] which results in increased expression of SMIM22 mRNA (PMID 38245732)
- [Air Pollutants results in increased abundance of Particulate Matter] which results in decreased expression of SMIM3 mRNA (PMID 37586242)
- [Smoke results in increased abundance of Air Pollutants] which results in decreased expression of SMIM30 mRNA (PMID 38245732)
- [Air Pollutants results in increased abundance of Particulate Matter] which results in increased expression of SMIM32 mRNA (PMID 37586242)
- [Smoke results in increased abundance of Air Pollutants] which results in increased expression of SMIM41 mRNA (PMID 38245732)
- [Air Pollutants results in increased abundance of Particulate Matter] which results in decreased expression of SMIM43 mRNA (PMID 37586242)
- [Smoke results in increased abundance of Air Pollutants] which results in increased expression of SMIM5 mRNA (PMID 38245732)
- [Air Pollutants results in increased abundance of [Acrolein co-treated with methacrylaldehyde co-treated with alpha-pinene co-treated with Ozone]] which results in increased expression of and results in increased oxidation of SMIM7 mRNA (PMID 32699268)
- [Smoke results in increased abundance of Air Pollutants] which results in increased expression of SMKR1 mRNA (PMID 38245732)
- [Smoke results in increased abundance of Air Pollutants] which results in decreased expression of SMN1 mRNA (PMID 38245732)
- [Air Pollutants results in increased abundance of Ozone] which affects the expression of SMNDC1 mRNA (PMID 35430440)
- [Air Pollutants results in increased abundance of Particulate Matter] which results in decreased expression of SMNDC1 mRNA (PMID 37586242)
- [Air Pollutants results in increased abundance of Particulate Matter] which results in decreased expression of SMOC1 mRNA (PMID 38156290)
- [Air Pollutants results in increased abundance of Particulate Matter] which results in increased expression of SMOX mRNA (PMID 38156290)
- [Air Pollutants results in increased abundance of Particulate Matter] which results in decreased expression of SMPD2 mRNA (PMID 38156290)
- [Smoke results in increased abundance of Air Pollutants] which results in increased expression of SMPD2 mRNA (PMID 38245732)
- [Air Pollutants results in increased abundance of Ozone] which affects the expression of SMPD3 mRNA (PMID 35430440)
- [Air Pollutants results in increased abundance of Particulate Matter] which results in decreased expression of SMPD5 mRNA (PMID 38200189)
- [Air Pollutants results in increased abundance of Particulate Matter] which results in decreased expression of SMPDL3A mRNA (PMID 38156290)
- [Air Pollutants results in increased abundance of [Acrolein co-treated with methacrylaldehyde co-treated with alpha-pinene co-treated with Ozone]] which results in increased oxidation of SMTN mRNA (PMID 32699268)
- [Air Pollutants results in increased abundance of Particulate Matter] which results in increased expression of SMTN mRNA (PMID 38156290)
- [Air Pollutants results in increased abundance of [Acrolein co-treated with methacrylaldehyde co-treated with alpha-pinene co-treated with Ozone]] which results in increased oxidation of SMUG1 mRNA (PMID 32699268)
- [Air Pollutants results in increased abundance of Particulate Matter] which results in increased expression of SMURF1 mRNA (PMID 37586242)
- [Air Pollutants results in increased abundance of Particulate Matter] which results in decreased expression of SMURF2 mRNA (PMID 37586242)
- [Smoke results in increased abundance of Air Pollutants] which results in decreased expression of SMURF2 mRNA (PMID 38245732)
- [Air Pollutants results in increased abundance of [Acrolein co-treated with methacrylaldehyde co-treated with alpha-pinene co-treated with Ozone]] which results in increased expression of SMYD4 mRNA (PMID 32699268)
- [Air Pollutants results in increased abundance of Ozone] which affects the expression of SMYD4 mRNA (PMID 35430440)
- [Air Pollutants results in increased abundance of [Acrolein co-treated with methacrylaldehyde co-treated with alpha-pinene co-treated with Ozone]] which results in decreased expression of SNAI1 mRNA (PMID 32699268)
- [Air Pollutants results in increased abundance of Ozone] which results in increased expression of SNAI1 mRNA (PMID 29791759)
- [Air Pollutants results in increased abundance of Particulate Matter] which results in decreased expression of SNAI2 mRNA (PMID 37586242)
- [Air Pollutants results in increased abundance of Particulate Matter] which results in decreased expression of SNAI3 mRNA (PMID 38200189)
- [Smoke results in increased abundance of Air Pollutants] which results in decreased expression of SNAP23 mRNA (PMID 38245732)
- [Air Pollutants results in increased abundance of [Acrolein co-treated with methacrylaldehyde co-treated with alpha-pinene co-treated with Ozone]] which affects the expression of SNAP47 mRNA (PMID 32699268)
- [Air Pollutants results in increased abundance of Particulate Matter] which results in increased expression of SNAP91 mRNA (PMID 38156290)
- [Air Pollutants results in increased abundance of Particulate Matter] which results in decreased expression of SNAPC1 mRNA (PMID 37586242)
- [Air Pollutants results in increased abundance of Particulate Matter] which results in increased expression of SNAPC2 mRNA (PMID 37586242)
- [Air Pollutants results in increased abundance of Ozone] which affects the expression of SNAPC5 mRNA (PMID 35430440)
- [Air Pollutants results in increased abundance of Particulate Matter] which results in decreased expression of SNAPIN mRNA (PMID 37586242)
- [Air Pollutants results in increased abundance of Ozone] which affects the expression of SNCA mRNA (PMID 35430440)
- [Air Pollutants results in increased abundance of Particulate Matter] which results in decreased expression of SNCA mRNA (PMID 38156290)
- [Air Pollutants results in increased abundance of Particulate Matter] which results in increased expression of SNCA mRNA (PMID 38200189)
- [Smoke results in increased abundance of Air Pollutants] which results in increased expression of SNCA mRNA (PMID 38245732)
- [Air Pollutants results in increased abundance of Particulate Matter analog] which results in decreased expression of SNCG mRNA (PMID 38156290)
- [Air Pollutants results in increased abundance of Particulate Matter] which results in decreased expression of SNCG mRNA (PMID 38156290)
- [Air Pollutants results in increased abundance of Particulate Matter] which results in increased expression of SNCG mRNA (PMID 37586242)
- [Air Pollutants results in increased abundance of Particulate Matter] which results in increased expression of SNED1 mRNA (PMID 37586242)
- [Air Pollutants results in increased abundance of [Acrolein co-treated with methacrylaldehyde co-treated with alpha-pinene co-treated with Ozone]] which results in increased expression of SNHG1 mRNA (PMID 32699268)
- [Air Pollutants results in increased abundance of Particulate Matter] which results in increased expression of SNHG1 mRNA (PMID 38156290)
- [[Coal results in increased abundance of Smoke] which results in increased abundance of Air Pollutants] which results in increased expression of SNHG11 mRNA (PMID 26468118)
- [Air Pollutants results in increased abundance of [Acrolein co-treated with methacrylaldehyde co-treated with alpha-pinene co-treated with Ozone]] which results in increased expression of SNHG12 mRNA (PMID 32699268)
- [Air Pollutants results in increased abundance of Particulate Matter] which results in increased expression of SNHG12 mRNA (PMID 38156290)
- [Air Pollutants results in increased abundance of Particulate Matter analog] which results in increased expression of SNHG15 mRNA (PMID 38156290)
- [Air Pollutants results in increased abundance of Particulate Matter] which results in increased expression of SNHG15 mRNA (PMID 38156290)
- [Air Pollutants results in increased abundance of [Acrolein co-treated with methacrylaldehyde co-treated with alpha-pinene co-treated with Ozone]] which results in decreased expression of SNHG16 mRNA (PMID 32699268)
- [Air Pollutants results in increased abundance of Particulate Matter analog] which results in increased expression of SNHG26 mRNA (PMID 38156290)
- [Air Pollutants results in increased abundance of [Acrolein co-treated with methacrylaldehyde co-treated with alpha-pinene co-treated with Ozone]] which results in increased oxidation of SNHG29 mRNA (PMID 32699268)
- [Air Pollutants results in increased abundance of [Acrolein co-treated with methacrylaldehyde co-treated with alpha-pinene co-treated with Ozone]] which results in increased expression of SNHG3 mRNA (PMID 32699268)
- [Air Pollutants results in increased abundance of Particulate Matter analog] which results in increased expression of SNHG32 mRNA (PMID 38156290)
- [Air Pollutants results in increased abundance of Particulate Matter] which results in increased expression of SNHG32 mRNA (PMID 38156290)
- [Air Pollutants results in increased abundance of Particulate Matter] which results in decreased expression of SNHG33 mRNA (PMID 37586242)
- [Smoke results in increased abundance of Air Pollutants] which results in decreased expression of SNHG5 mRNA (PMID 38245732)
- [Air Pollutants results in increased abundance of [Acrolein co-treated with methacrylaldehyde co-treated with alpha-pinene co-treated with Ozone]] which results in increased expression of SNHG8 mRNA (PMID 32699268)
- [Air Pollutants results in increased abundance of Ozone] which affects the expression of SNIP1 mRNA (PMID 35430440)
- [Air Pollutants results in increased abundance of Particulate Matter analog] which results in decreased expression of SNN mRNA (PMID 38156290)
- [Air Pollutants results in increased abundance of Particulate Matter] which results in decreased expression of SNN mRNA (PMID 38156290)
- [Air Pollutants results in increased abundance of Particulate Matter] which results in decreased expression of SNORA104 mRNA (PMID 38200189)
- [Air Pollutants results in increased abundance of Particulate Matter] which results in decreased expression of SNORA109 mRNA (PMID 38200189)
- [Air Pollutants results in increased abundance of Particulate Matter] which results in decreased expression of SNORA12 mRNA (PMID 38156290)
- [Air Pollutants results in increased abundance of Particulate Matter] which results in decreased expression of SNORA23 mRNA (PMID 38156290)
- [Air Pollutants results in increased abundance of Particulate Matter] which results in increased expression of SNORA37 mRNA (PMID 37586242)
- [[Coal results in increased abundance of Smoke] which results in increased abundance of Air Pollutants] which results in increased expression of SNORA57 mRNA (PMID 26468118)
- [Air Pollutants results in increased abundance of Particulate Matter] which results in increased expression of SNORA65 mRNA (PMID 37586242)
- [Air Pollutants results in increased abundance of Particulate Matter] which results in increased expression of SNORA71B mRNA (PMID 37586242)
- [Air Pollutants results in increased abundance of [Acrolein co-treated with methacrylaldehyde co-treated with alpha-pinene co-treated with Ozone]] which results in increased expression of SNORA73A mRNA (PMID 32699268)
- [Air Pollutants results in increased abundance of [Acrolein co-treated with methacrylaldehyde co-treated with alpha-pinene co-treated with Ozone]] which results in increased expression of SNORA73B mRNA (PMID 32699268)
- [Air Pollutants results in increased abundance of Particulate Matter] which results in increased expression of SNORA74D mRNA (PMID 38156290)
- [Air Pollutants results in increased abundance of Particulate Matter] which results in decreased expression of SNORA79 mRNA (PMID 38156290)
- [Air Pollutants results in increased abundance of Particulate Matter analog] which results in decreased expression of SNORA80E mRNA (PMID 38156290)
- [Air Pollutants results in increased abundance of Particulate Matter] which results in decreased expression of SNORA80E mRNA (PMID 38156290)
- [Air Pollutants results in increased abundance of Particulate Matter] which results in increased expression of SNORD114-3 mRNA (PMID 37586242)
- [[Coal results in increased abundance of Smoke] which results in increased abundance of Air Pollutants] which results in increased expression of SNORD116-28 mRNA (PMID 26468118)
- [Air Pollutants results in increased abundance of Particulate Matter] which results in decreased expression of SNORD35B mRNA (PMID 38200189)
- [Air Pollutants results in increased abundance of Particulate Matter] which results in increased expression of SNORD8 mRNA (PMID 37586242)
- [Air Pollutants results in increased abundance of Particulate Matter] which results in decreased expression of SNORD89 mRNA (PMID 38156290)
- [Air Pollutants results in increased abundance of Particulate Matter] which results in decreased expression of SNRNP25 mRNA (PMID 37586242, 38156290)
- [Air Pollutants results in increased abundance of Particulate Matter] which results in decreased expression of SNRNP27 mRNA (PMID 37586242)
- [Air Pollutants results in increased abundance of Ozone] which affects the expression of SNRNP70 mRNA (PMID 35430440)
- [Air Pollutants results in increased abundance of Particulate Matter] which results in increased expression of SNRNP70 mRNA (PMID 37586242)
- [[Coal results in increased abundance of Smoke] which results in increased abundance of Air Pollutants] which results in decreased expression of SNRPA mRNA (PMID 26468118)
- [Smoke results in increased abundance of Air Pollutants] which results in increased expression of SNRPA mRNA (PMID 38245732)
- [Air Pollutants results in increased abundance of Particulate Matter] which results in decreased expression of SNRPA1 mRNA (PMID 37586242)
- [Smoke results in increased abundance of Air Pollutants] which results in increased expression of SNRPA1 mRNA (PMID 38245732)
- [Air Pollutants results in increased abundance of Particulate Matter] which results in decreased expression of SNRPB mRNA (PMID 37586242)
- [Air Pollutants results in increased abundance of Ozone] which affects the expression of SNRPB2 mRNA (PMID 35430440)
- [Air Pollutants results in increased abundance of Particulate Matter] which results in decreased expression of SNRPB2 mRNA (PMID 37586242)
- [Smoke results in increased abundance of Air Pollutants] which results in decreased expression of SNRPB2 mRNA (PMID 38245732)
- [Air Pollutants results in increased abundance of [Acrolein co-treated with methacrylaldehyde co-treated with alpha-pinene co-treated with Ozone]] which results in increased oxidation of SNRPC mRNA (PMID 32699268)
- [Air Pollutants results in increased abundance of Particulate Matter] which results in decreased expression of SNRPD1 mRNA (PMID 37586242)
- [Air Pollutants results in increased abundance of [Acrolein co-treated with methacrylaldehyde co-treated with alpha-pinene co-treated with Ozone]] which results in increased expression of SNRPD2 mRNA (PMID 32699268)
- [Air Pollutants results in increased abundance of Particulate Matter] which results in decreased expression of SNRPD2 mRNA (PMID 38156290)
- [Air Pollutants results in increased abundance of Particulate Matter] which results in decreased expression of SNRPE mRNA (PMID 37586242)
- [Air Pollutants results in increased abundance of Ozone] which affects the expression of SNRPF mRNA (PMID 35430440)
- [Air Pollutants results in increased abundance of Particulate Matter] which results in decreased expression of SNRPF mRNA (PMID 37586242)
- [Air Pollutants results in increased abundance of Particulate Matter] which results in increased expression of SNRPG mRNA (PMID 34015297)
- [Air Pollutants results in increased abundance of Particulate Matter] which results in decreased expression of SNTB1 mRNA (PMID 38156290)
- [Smoke results in increased abundance of Air Pollutants] which results in increased expression of SNTN mRNA (PMID 38245732)
- [Air Pollutants results in increased abundance of [Acrolein co-treated with methacrylaldehyde co-treated with alpha-pinene co-treated with Ozone]] which results in increased expression of SNU13 mRNA (PMID 32699268)
- [Air Pollutants results in increased abundance of Particulate Matter] which results in decreased expression of SNUPN mRNA (PMID 37586242)
- [Air Pollutants results in increased abundance of Ozone] which affects the expression of SNW1 mRNA (PMID 35430440)
- [Air Pollutants results in increased abundance of Particulate Matter] which results in decreased expression of SNW1 mRNA (PMID 37586242)
- [Air Pollutants results in increased abundance of Particulate Matter] which results in decreased expression of SNX14 mRNA (PMID 37586242)
- [Air Pollutants results in increased abundance of Particulate Matter] which results in increased expression of SNX15 mRNA (PMID 37586242)
- [Air Pollutants results in increased abundance of Particulate Matter analog] which results in increased expression of SNX16 mRNA (PMID 38156290)
- [Air Pollutants results in increased abundance of Particulate Matter] which results in decreased expression of SNX16 mRNA (PMID 37586242)
- [Air Pollutants results in increased abundance of [Acrolein co-treated with methacrylaldehyde co-treated with alpha-pinene co-treated with Ozone]] which results in increased expression of SNX18 mRNA (PMID 32699268)
- [Air Pollutants results in increased abundance of Particulate Matter] which results in decreased expression of SNX2 mRNA (PMID 37586242)
- [Air Pollutants results in increased abundance of Particulate Matter] which results in decreased expression of SNX21 mRNA (PMID 37586242)
- [Air Pollutants results in increased abundance of Particulate Matter analog] which results in decreased expression of SNX22 mRNA (PMID 38156290)
- [Air Pollutants results in increased abundance of Particulate Matter] which results in decreased expression of SNX22 mRNA (PMID 38156290)
- [Air Pollutants results in increased abundance of Particulate Matter] which results in increased expression of SNX24 mRNA (PMID 38156290)
- [Air Pollutants results in increased abundance of [Acrolein co-treated with methacrylaldehyde co-treated with alpha-pinene co-treated with Ozone]] which results in decreased expression of SNX3 mRNA (PMID 32699268)
- [Air Pollutants results in increased abundance of Particulate Matter] which results in decreased expression of SNX3 mRNA (PMID 37586242)
- [Air Pollutants results in increased abundance of [Acrolein co-treated with methacrylaldehyde co-treated with alpha-pinene co-treated with Ozone]] which results in increased oxidation of SNX4 mRNA (PMID 32699268)
- [Air Pollutants results in increased abundance of Particulate Matter] which results in decreased expression of SNX4 mRNA (PMID 37586242)
- [Air Pollutants results in increased abundance of [Acrolein co-treated with methacrylaldehyde co-treated with alpha-pinene co-treated with Ozone]] which results in increased expression of SNX5 mRNA (PMID 32699268)
- [Air Pollutants results in increased abundance of Ozone] which affects the expression of SNX5 mRNA (PMID 35430440)
- [Air Pollutants results in increased abundance of Ozone] which affects the expression of SNX6 mRNA (PMID 35430440)
- [Air Pollutants results in increased abundance of Particulate Matter] which results in decreased expression of SNX6 mRNA (PMID 37586242)
- [Smoke results in increased abundance of Air Pollutants] which results in decreased expression of SNX6 mRNA (PMID 38245732)
- [Air Pollutants results in increased abundance of Particulate Matter] which results in decreased expression of SNX7 mRNA (PMID 37586242)
- [Air Pollutants results in increased abundance of [Acrolein co-treated with methacrylaldehyde co-treated with alpha-pinene co-treated with Ozone]] which results in increased expression of SNX8 mRNA (PMID 32699268)
- [Air Pollutants results in increased abundance of [Acrolein co-treated with methacrylaldehyde co-treated with alpha-pinene co-treated with Ozone]] which results in increased oxidation of SOAT1 mRNA (PMID 32699268)
- [Air Pollutants results in increased abundance of Particulate Matter] which results in decreased expression of SOAT1 mRNA (PMID 37586242)
- [Air Pollutants results in increased abundance of Particulate Matter analog] which results in decreased expression of SOBP mRNA (PMID 38156290)
- [Air Pollutants results in increased abundance of Particulate Matter analog] which results in increased expression of SOCS2 mRNA (PMID 38156290)
- [Air Pollutants results in increased abundance of Particulate Matter] which results in increased expression of SOCS2 mRNA (PMID 38156290)
- [Air Pollutants results in increased abundance of Particulate Matter analog] which results in increased expression of SOCS2-AS1 mRNA (PMID 38156290)
- [Air Pollutants results in increased abundance of Particulate Matter] which results in increased expression of SOCS2-AS1 mRNA (PMID 38156290)
